Metformin (part 4 of 4)
Rattus norvegicus, Comparative Toxicogenomics Database, MeSH D008687

- Metformin inhibits the reaction [Glucose results in increased lipid catabolic process], in Heart, Myoblasts, Cell Line (PMID 30144576)
- Metformin inhibits the reaction [[Methamphetamine affects lipid catabolic process] which results in increased abundance of Malondialdehyde], in Hippocampus (PMID 30742852)
- Metformin inhibits the reaction [[Streptozocin affects lipid catabolic process] which results in increased abundance of Malondialdehyde], in Kidney (PMID 33639173)
- Metformin inhibits the reaction [[Streptozocin affects lipid catabolic process] which results in increased abundance of Malondialdehyde], in Serum (PMID 33639173)
- Metformin inhibits the reaction [Streptozocin results in increased lipid catabolic process], in Lens, Crystalline (PMID 30958922)
- Metformin inhibits the reaction [[Dietary Fats co-treated with Sucrose] results in increased lipid droplet formation], in Liver (PMID 39746502)
- Metformin inhibits the reaction [Oleic Acid results in increased lipid droplet formation], in Liver, Cell Line, Transformed (PMID 39746502)
- Metformin inhibits the reaction [[Streptozocin co-treated with Dietary Fats] results in increased lipid droplet formation], in Hepatocytes (PMID 33021114)
- Metformin inhibits the reaction [[Fructose co-treated with Streptozocin] results in increased lipid oxidation], in Testis (PMID 33823243)
- Metformin inhibits the reaction [[[Fructose co-treated with Streptozocin] results in increased lipid oxidation] which results in increased abundance of Malondialdehyde], in Testis (PMID 33823243)
- Metformin inhibits the reaction [Fructose results in increased lipid oxidation], in Liver (PMID 22627169)
- Metformin inhibits the reaction [[Streptozocin affects lipid oxidation] which results in increased abundance of Thiobarbituric Acid Reactive Substances], in Brain (PMID 35414346)
- Metformin inhibits the reaction [[Streptozocin co-treated with Fructose] results in increased lipid oxidation], in Kidney (PMID 30551545)
- Metformin inhibits the reaction [[[Streptozocin co-treated with Fructose] results in increased lipid oxidation] which results in increased abundance of Malondialdehyde], in Kidney (PMID 30551545)
- Metformin inhibits the reaction [[Streptozocin results in increased lipid oxidation] which results in increased abundance of Malondialdehyde], in Kidney (PMID 38602238)
- Metformin inhibits the reaction [Methamphetamine results in decreased locomotion involved in locomotory behavior] (PMID 30742852)
- [Arsenic Trioxide co-treated with Metformin] results in decreased lysosomal membrane organization, in Hepatocytes (PMID 30385301)
- Metformin results in decreased lysosomal membrane organization, in Hepatocytes (PMID 30385301)
- Metformin promotes the reaction [[Dietary Fats co-treated with Streptozocin] inhibits the reaction [Ovalbumin results in increased mast cell degranulation]], in Lung, Bronchi (PMID 36547818)
- Metformin inhibits the reaction [[Doxorubicin results in increased membrane lipid catabolic process] which results in increased abundance of Thiobarbituric Acid Reactive Substances], in Heart (PMID 26818447)
- Metformin inhibits the reaction [Doxorubicin results in decreased mitochondrion organization], in Heart, Mitochondria (PMID 22666520)
- Metformin affects mitotic cell cycle process, in Insulin-Secreting Cells, Cell Line, Tumor (PMID 35199402)
- [Metformin affects mitotic cell cycle process] which results in decreased mitotic G1 phase, in Insulin-Secreting Cells, Cell Line, Tumor (PMID 35199402)
- [[Glucose co-treated with S 4048] results in increased susceptibility to Metformin] which results in increased NADP metabolic process, in Liver, Hepatocytes, Cells, Cultured (PMID 31974165)
- [[[Glucose co-treated with S 4048] results in increased susceptibility to Metformin] which results in increased NADP metabolic process] which results in increased abundance of NADP, in Liver, Hepatocytes, Cells, Cultured (PMID 31974165)
- Metformin inhibits the reaction [[Glucose co-treated with S 4048] results in increased NADP metabolic process], in Liver, Hepatocytes, Cells, Cultured (PMID 31974165)
- Metformin inhibits the reaction [[[Glucose co-treated with S 4048] results in increased NADP metabolic process] which results in decreased abundance of NADP], in Liver, Hepatocytes, Cells, Cultured (PMID 31974165)
- dorsomorphin inhibits the reaction [Metformin inhibits the reaction [Palmitic Acid affects negative regulation of cAMP-dependent protein kinase activity]], in Adipose Tissue (PMID 25108154)
- Metformin inhibits the reaction [Fructose affects negative regulation of cAMP-dependent protein kinase activity], in Adipose Tissue (PMID 25108154)
- Metformin inhibits the reaction [Palmitic Acid affects negative regulation of cAMP-dependent protein kinase activity], in Adipose Tissue (PMID 25108154)
- [Niacinamide results in decreased activity of SIRT1 protein] inhibits the reaction [Metformin inhibits the reaction [Palmitic Acid affects negative regulation of cAMP-dependent protein kinase activity]], in Adipose Tissue (PMID 25108154)
- Metformin inhibits the reaction [Cadmium Chloride results in increased negative regulation of carbohydrate metabolic process], in Blood, Serum (PMID 38284084)
- Metformin inhibits the reaction [Cisplatin results in increased negative regulation of glucose import], in Ear, Hair Cells, Auditory, Outer (PMID 36800006)
- Metformin results in increased negative regulation of glycogen biosynthetic process, in Liver, Hepatocytes, Cells, Cultured (PMID 31974165)
- Metformin inhibits the reaction [Cadmium Chloride results in increased negative regulation of low-density lipoprotein particle clearance], in Blood, Serum (PMID 38284084)
- Metformin inhibits the reaction [[Desoxycorticosterone Acetate co-treated with Sodium Chloride, Dietary] results in increased negative regulation of multicellular organism growth], in Body Regions (PMID 30290168)
- Metformin inhibits the reaction [[Fructose co-treated with Streptozocin] results in increased negative regulation of phosphatase activity], in Testis (PMID 33823243)
- Metformin inhibits the reaction [[[Fructose co-treated with Streptozocin] results in increased negative regulation of phosphatase activity] which results in decreased nucleoside triphosphate diphosphatase activity], in Testis (PMID 33823243)
- Metformin inhibits the reaction [Letrozole results in increased negative regulation of progesterone secretion], in Serum (PMID 32298659)
- Metformin inhibits the reaction [Letrozole results in increased negative regulation of protein serine/threonine kinase activity], in Adipose Tissue (PMID 32298659)
- Metformin inhibits the reaction [Letrozole results in increased negative regulation of protein serine/threonine kinase activity], in Ovary (PMID 32298659)
- Metformin inhibits the reaction [[Desoxycorticosterone Acetate co-treated with Sodium Chloride, Dietary] results in increased negative regulation of relaxation of cardiac muscle], in Heart Ventricles (PMID 30290168)
- Metformin inhibits the reaction [[Fructose co-treated with Streptozocin] results in increased negative regulation of superoxide dismutase activity], in Testis (PMID 33823243)
- Metformin inhibits the reaction [[[Dietary Fats co-treated with Sucrose] affects nitric oxide metabolic process] which results in decreased abundance of Nitric Oxide], in Serum (PMID 39986364)
- Metformin inhibits the reaction [[[Dietary Fats co-treated with Sucrose] affects nitric oxide metabolic process] which results in decreased abundance of Nitric Oxide], in Tissues (PMID 39986364)
- Metformin inhibits the reaction [[Streptozocin affects nitric oxide metabolic process] which results in increased abundance of Nitric Oxide], in Serum (PMID 33639173)
- Metformin inhibits the reaction [[Streptozocin affects nitric oxide metabolic process] which results in increased abundance of Nitric Oxide], in Kidney (PMID 33639173)
- Metformin inhibits the reaction [[Streptozocin co-treated with Dietary Fats] results in increased norepinephrine biosynthetic process], in Brain (PMID 27566243)
- Metformin inhibits the reaction [[[Streptozocin co-treated with Dietary Fats] affects norepinephrine metabolic process] which results in increased abundance of Norepinephrine], in Plasma (PMID 35085591)
- Metformin inhibits the reaction [Cadmium Chloride results in decreased phosphofructokinase activity], in Blood, Serum (PMID 38284084)
- Metformin inhibits the reaction [[[Dietary Fats co-treated with Sucrose] affects phospholipid metabolic process] which results in increased abundance of Phospholipids], in Serum (PMID 39986364)
- Metformin inhibits the reaction [[Dietary Fats co-treated with Fructose] results in increased positive regulation of adipose tissue development], in Intra-Abdominal Fat (PMID 30256492)
- Metformin inhibits the reaction [Cisplatin results in increased positive regulation of apoptotic process], in Ear, Hair Cells, Auditory, Outer (PMID 36800006)
- Metformin inhibits the reaction [Dietary Fats results in increased positive regulation of apoptotic process], in Kidney Glomerulus (PMID 27551045)
- Metformin inhibits the reaction [[Fructose co-treated with Streptozocin] results in increased positive regulation of ATP-dependent activity], in Testis (PMID 33823243)
- Metformin affects positive regulation of cAMP-dependent protein kinase activity (PMID 25108154)
- dapagliflozin promotes the reaction [Metformin inhibits the reaction [[Streptozocin co-treated with Fructose] results in increased positive regulation of collagen biosynthetic process]], in Kidney (PMID 30551545)
- Metformin inhibits the reaction [[Streptozocin co-treated with Fructose] results in increased positive regulation of collagen biosynthetic process], in Kidney (PMID 30551545)
- Metformin inhibits the reaction [Isoproterenol results in increased positive regulation of cytokine production involved in inflammatory response], in Heart (PMID 24842192)
- Metformin inhibits the reaction [[Fructose co-treated with Streptozocin] results in increased positive regulation of fructose 1,6-bisphosphate 1-phosphatase activity], in Testis (PMID 33823243)
- Metformin inhibits the reaction [Cadmium Chloride results in increased positive regulation of gluconeogenesis], in Blood, Serum (PMID 38284084)
- Metformin inhibits the reaction [Cadmium Chloride results in increased positive regulation of high-density lipoprotein particle clearance], in Blood, Serum (PMID 38284084)
- Metformin inhibits the reaction [[Fructose co-treated with Streptozocin] results in increased positive regulation of hydrolase activity], in Testis (PMID 33823243)
- Metformin inhibits the reaction [Cadmium Chloride results in increased positive regulation of insulin secretion], in Blood, Serum (PMID 38284084)
- Metformin inhibits the reaction [[Fructose co-treated with Streptozocin] results in increased positive regulation of lipase activity], in Testis (PMID 33823243)
- Metformin results in decreased positive regulation of multicellular organism growth, in Liver (PMID 22627169)
- Metformin inhibits the reaction [[Fructose co-treated with Streptozocin] results in increased positive regulation of nitric oxide biosynthetic process], in Testis (PMID 33823243)
- Metformin inhibits the reaction [Fructose results in increased positive regulation of nitric oxide biosynthetic process], in Serum (PMID 22627169)
- Metformin inhibits the reaction [[Dietary Fats co-treated with Fructose] results in increased positive regulation of organ growth], in Liver (PMID 30256492)
- Metformin inhibits the reaction [[Dietary Fats co-treated with Fructose] results in increased positive regulation of organ growth], in Heart (PMID 30256492)
- Metformin inhibits the reaction [Dietary Fats results in increased positive regulation of organ growth], in Kidney (PMID 27551045)
- Metformin inhibits the reaction [Dietary Fats results in increased positive regulation of organ growth], in Heart (PMID 27551045)
- Metformin inhibits the reaction [Dietary Fats results in increased positive regulation of organ growth], in Liver (PMID 27551045)
- Metformin inhibits the reaction [Dietary Fats results in increased positive regulation of organ growth], in Adipose Tissue, White (PMID 27551045)
- Metformin inhibits the reaction [Dietary Fats results in decreased positive regulation of peptidyl-threonine phosphorylation], in Kidney (PMID 27551045)
- Metformin inhibits the reaction [Glucose results in increased positive regulation of protein export from nucleus], in Liver, Hepatocytes, Cells, Cultured (PMID 31974165)
- Metformin inhibits the reaction [[Glucose results in increased positive regulation of protein export from nucleus] which affects the localization of GCK protein], in Liver, Hepatocytes, Cells, Cultured (PMID 31974165)
- Metformin results in increased positive regulation of protein serine/threonine kinase activity, in Hepatic Stellate Cells, Cell Line (PMID 27363783)
- Metformin inhibits the reaction [Dietary Fats results in increased positive regulation of systemic arterial blood pressure], in Cardiovascular System (PMID 27551045)
- Metformin inhibits the reaction [Letrozole results in increased positive regulation of testosterone secretion], in Serum (PMID 32298659)
- Metformin inhibits the reaction [Isoproterenol results in increased positive regulation of toll-like receptor 4 signaling pathway], in Heart (PMID 24842192)
- Metformin inhibits the reaction [[Fructose co-treated with Streptozocin] results in increased positive regulation of transferase activity], in Testis (PMID 33823243)
- Metformin inhibits the reaction [[Desoxycorticosterone Acetate co-treated with Sodium Chloride, Dietary] results in increased positive regulation of urine volume], in Urine (PMID 30290168)
- Metformin inhibits the reaction [Glucose results in increased protein oxidation], in Heart, Myoblasts, Cell Line (PMID 30144576)
- Metformin inhibits the reaction [Streptozocin results in increased protein oxidation], in Brain (PMID 35414346)
- Metformin results in increased protein oxidation, in Insulin-Secreting Cells, Cell Line, Tumor (PMID 35199402)
- [Arsenic Trioxide co-treated with Metformin] results in increased reactive oxygen species biosynthetic process, in Hepatocytes (PMID 30385301)
- Metformin inhibits the reaction [[Arsenic Trioxide affects reactive oxygen species biosynthetic process] which results in increased abundance of Reactive Oxygen Species], in Pancreas, Mitochondria (PMID 31332900)
- Metformin inhibits the reaction [Arsenic Trioxide results in increased reactive oxygen species biosynthetic process], in Liver, Mitochondria (PMID 30385301)
- Metformin inhibits the reaction [Glucose results in increased reactive oxygen species biosynthetic process], in Heart, Myoblasts, Cell Line (PMID 30144576)
- Metformin inhibits the reaction [[Glucose results in increased reactive oxygen species biosynthetic process] which results in increased abundance of Reactive Oxygen Species], in Myocytes, Cardiac, Mitochondria, Heart (PMID 28106847)
- Metformin results in increased reactive oxygen species biosynthetic process, in Liver, Mitochondria (PMID 30385301)
- Metformin results in increased reactive oxygen species biosynthetic process, in Hepatocytes (PMID 30385301)
- Metformin affects reactive oxygen species metabolic process, in Insulin-Secreting Cells, Cell Line, Tumor (PMID 35199402)
- Metformin affects reactive oxygen species metabolic process, in Insulin-Secreting Cells, Cell Line, Tumor, Mitochondria (PMID 35199402)
- Metformin affects reactive oxygen species metabolic process, in Islets of Langerhans, Cells, Cultured (PMID 35199402)
- [Metformin affects reactive oxygen species metabolic process] which results in increased abundance of Reactive Oxygen Species, in Insulin-Secreting Cells, Cell Line, Tumor (PMID 35199402)
- [Metformin affects reactive oxygen species metabolic process] which results in increased abundance of Reactive Oxygen Species, in Insulin-Secreting Cells, Cell Line, Tumor, Mitochondria (PMID 35199402)
- [Metformin affects reactive oxygen species metabolic process] which results in increased abundance of Reactive Oxygen Species, in Islets of Langerhans, Cells, Cultured (PMID 35199402)
- Metformin inhibits the reaction [[Chlorpyrifos affects reactive oxygen species metabolic process] which results in increased abundance of Reactive Oxygen Species], in Brain (PMID 35448458)
- Metformin inhibits the reaction [Streptozocin results in increased reactive oxygen species metabolic process], in Kidney (PMID 24717679)
- tetrakis(N-methyl-4-pyridiniumyl)porphine manganese(III) complex inhibits the reaction [[Metformin affects reactive oxygen species metabolic process] which results in increased abundance of Reactive Oxygen Species], in Insulin-Secreting Cells, Cell Line, Tumor, Mitochondria (PMID 35199402)
- Metformin results in decreased regulation of blood pressure, in Cardiovascular System (PMID 8783782)
- Metformin inhibits the reaction [[Dietary Fats co-treated with Streptozocin] affects regulation of cell size], in Adipose Tissue, Adipocytes (PMID 27270450)
- Metformin inhibits the reaction [Fructose affects regulation of cytokine production involved in inflammatory response], in Blood (PMID 25108154)
- Metformin inhibits the reaction [[Fructose co-treated with Streptozocin] results in increased regulation of glucose-6-phosphatase activity], in Testis (PMID 33823243)
- Metformin inhibits the reaction [Glucose affects regulation of mitochondrial membrane potential], in Heart, Myoblasts, Cell Line (PMID 30144576)
- Metformin affects regulation of peptidyl-threonine phosphorylation, in Liver, Hepatocytes, Cells, Cultured (PMID 31974165)
- Metformin inhibits the reaction [Streptozocin affects regulation of urine volume], in Urine (PMID 33639173)
- [[Gentamicins affects xenobiotic export from cell] which affects renal tubular secretion] which affects the secretion of Metformin, in Kidney, Urine (PMID 29460972)
- Metformin inhibits the reaction [Fructose results in decreased response to insulin], in Peritoneal Cavity (PMID 22627169)
- Metformin inhibits the reaction [[Streptozocin co-treated with Dietary Fats] results in decreased serotonin biosynthetic process], in Brain (PMID 27566243)
- Metformin promotes the reaction [[Dietary Fats co-treated with Streptozocin] inhibits the reaction [Ovalbumin results in increased smooth muscle contraction]], in Lung (PMID 36547818)
- Metformin inhibits the reaction [Glucose results in increased sorbitol biosynthetic process], in Heart, Myoblasts, Cell Line (PMID 30144576)
- Metformin affects superoxide anion generation, in Insulin-Secreting Cells, Cell Line, Tumor, Mitochondria (PMID 35199402)
- [Metformin affects superoxide anion generation] which results in increased abundance of Superoxides, in Insulin-Secreting Cells, Cell Line, Tumor, Mitochondria (PMID 35199402)
- Metformin inhibits the reaction [Glucose results in increased superoxide anion generation], in Heart, Myoblasts, Cell Line, Mitochondria (PMID 30144576)
- Metformin inhibits the reaction [[[Streptozocin co-treated with Dietary Fats] affects superoxide anion generation] which results in increased abundance of Superoxides], in Arcuate Nucleus of Hypothalamus (PMID 35085591)
- Metformin inhibits the reaction [[[Streptozocin co-treated with Dietary Fats] affects superoxide anion generation] which results in increased abundance of Superoxides], in Paraventricular Hypothalamic Nucleus (PMID 35085591)
- Metformin inhibits the reaction [Cadmium Chloride results in decreased superoxide dismutase activity], in Liver (PMID 38284084)
- Metformin inhibits the reaction [[Dietary Fats co-treated with Sucrose] results in decreased superoxide dismutase activity], in Kidney (PMID 39986364)
- Metformin inhibits the reaction [Glucose results in decreased superoxide dismutase activity], in Heart, Myoblasts, Cell Line (PMID 30144576)
- Metformin inhibits the reaction [Methamphetamine results in decreased superoxide dismutase activity], in Hippocampus (PMID 30742852)
- Metformin inhibits the reaction [[Streptozocin co-treated with Dietary Fats] results in decreased superoxide dismutase activity], in Liver (PMID 24001619)
- Metformin inhibits the reaction [[Streptozocin co-treated with Dietary Fats] results in decreased superoxide dismutase activity], in Heart (PMID 24001619)
- Metformin inhibits the reaction [Streptozocin results in decreased superoxide dismutase activity], in Lens, Crystalline (PMID 30958922)
- Metformin inhibits the reaction [Streptozocin results in decreased superoxide dismutase activity], in Serum (PMID 33639173)
- Metformin inhibits the reaction [Streptozocin results in decreased superoxide dismutase activity], in Brain (PMID 35414346)
- Metformin inhibits the reaction [Streptozocin results in decreased superoxide dismutase activity], in Kidney (PMID 38602238)
- Metformin inhibits the reaction [[Dietary Fats co-treated with Streptozocin] results in increased triglyceride biosynthetic process], in Serum (PMID 27270450)
- Metformin affects triglyceride homeostasis, in Blood (PMID 32298659)
- [Metformin affects triglyceride homeostasis] which results in decreased abundance of Triglycerides, in Blood (PMID 32298659)
- Metformin inhibits the reaction [Cadmium Chloride results in decreased triglyceride homeostasis], in Blood, Serum (PMID 38284084)
- Metformin inhibits the reaction [[Dietary Fats co-treated with Fructose] results in decreased triglyceride homeostasis], in Blood (PMID 30256492)
- Metformin inhibits the reaction [[[Dietary Fats co-treated with Fructose] results in decreased triglyceride homeostasis] which results in increased abundance of Triglycerides], in Blood (PMID 30256492)
- Metformin inhibits the reaction [Dietary Fats results in decreased triglyceride homeostasis], in Plasma (PMID 27551045)
- Metformin inhibits the reaction [[Dietary Fats results in decreased triglyceride homeostasis] which results in increased abundance of Triglycerides], in Plasma (PMID 27551045)
- Metformin inhibits the reaction [[[Dietary Fats co-treated with Sucrose] affects triglyceride metabolic process] which results in increased abundance of Triglycerides], in Serum (PMID 39746502, 39986364)
- Metformin inhibits the reaction [[[Dietary Fats co-treated with Sucrose] affects triglyceride metabolic process] which results in increased abundance of Triglycerides], in Liver (PMID 39746502)
- Metformin inhibits the reaction [[Oleic Acid affects triglyceride metabolic process] which results in increased abundance of Triglycerides], in Liver, Cell Line, Transformed (PMID 39746502)
- Metformin inhibits the reaction [[[Streptozocin co-treated with Coconut Oil co-treated with Cholesterol] affects triglyceride metabolic process] which results in increased abundance of Triglycerides], in Plasma (PMID 31877369)
- Metformin inhibits the reaction [[[Streptozocin co-treated with Dietary Fats] affects triglyceride metabolic process] which results in increased abundance of Triglycerides], in Plasma (PMID 36999408)
- Metformin inhibits the reaction [[[Streptozocin co-treated with Dietary Fats] affects triglyceride metabolic process] which results in increased abundance of Triglycerides], in Liver (PMID 36999408)
- Metformin inhibits the reaction [[[Streptozocin co-treated with Dietary Fats] affects triglyceride metabolic process] which results in increased abundance of Triglycerides], in Blood (PMID 33021114)
- Metformin inhibits the reaction [Dietary Fats results in decreased urate metabolic process], in Plasma (PMID 27551045)
- Metformin inhibits the reaction [[Dietary Fats results in decreased urate metabolic process] which results in increased abundance of Urea], in Plasma (PMID 27551045)
- Metformin inhibits the reaction [Fructose affects urate metabolic process], in Serum (PMID 22627169)
- Metformin inhibits the reaction [[Fructose affects urate metabolic process] which results in increased abundance of Uric Acid], in Serum (PMID 22627169)
- Metformin inhibits the reaction [[Dietary Fats co-treated with Streptozocin] results in increased urea cycle], in Serum (PMID 29614383)
- dorsomorphin inhibits the reaction [Metformin promotes the reaction [Acetylcholine affects vasodilation]], in Adipose Tissue, Aorta, Thoracic (PMID 25108154)
- Metformin inhibits the reaction [Fructose inhibits the reaction [Acetylcholine affects vasodilation]], in Adipose Tissue, Aorta, Thoracic (PMID 25108154)
- Metformin inhibits the reaction [Palmitic Acid inhibits the reaction [Acetylcholine affects vasodilation]], in Adipose Tissue, Aorta, Thoracic (PMID 25108154)
- Metformin promotes the reaction [Acetylcholine affects vasodilation], in Adipose Tissue, Aorta, Thoracic (PMID 25108154)
- Metformin results in increased vasodilation, in Cardiovascular System (PMID 25601987)
- Niacinamide inhibits the reaction [Metformin promotes the reaction [Acetylcholine affects vasodilation]], in Adipose Tissue, Aorta, Thoracic (PMID 25108154)
- Orotic Acid inhibits the reaction [Metformin results in increased vasodilation], in Cardiovascular System (PMID 25601987)
- [Cisplatin results in decreased xenobiotic transmembrane transport] which results in decreased uptake of Metformin, in Kidney (PMID 28414026)
- formononetin promotes the reaction [[Cisplatin results in decreased xenobiotic transmembrane transport] which results in decreased uptake of Metformin], in Kidney (PMID 28414026)
